Reaction: 1-octadec-9-enoyl-sn-glycerol 3-phosphate + Triacylglycerol (18:0/18:1(9Z)/18:1(9Z)) = 1,2-Diacyl-sn-glycerol (1-octadecanoyl,2-(9Z)-octadecenoyl, 18:0/18:1(9Z)) + 1,2-di-(9Z)-octadecenoyl-sn-glycerol 3-phosphate
Not balanced or not checked.

The same reaction in each source database:
- ModelSEED: 1,2-Diacyl-sn-glycerol (1-octadecanoyl,2-(9Z)-octadecenoyl, 18:0/18:1(9Z)) + 1,2-di-(9Z)-octadecenoyl-sn-glycerol 3-phosphate = 1-octadec-9-enoyl-sn-glycerol 3-phosphate + Triacylglycerol (18:0/18:1(9Z)/18:1(9Z))

Names: phospholipid: diacylglycerol acyltransferase (18:1(9Z)); R_PLDAGAT1801819Z1819Z4

Source identifiers: ModelSEED rxn35047
MetaNetX MNXR180806
